# Targets of RTG3

Organism: Saccharomyces cerevisiae S288C
Source: Saccharomyces Genome Database

Activated targets (4):
- CIT2 (YCR005C), citrate (Si)-synthase CIT2
- FLO11 (YIR019C), Flo11p
- PGU1 (YJR153W), endo-polygalacturonase
- CIT3 (YPR001W), citrate (Si)-synthase CIT3

Repressed targets (2):
- AMA1 (YGR225W), Ama1p
- SSP2 (YOR242C), Ssp2p

Regulator gene: YBL103C, Rtg3p
